microRNA: hsa-miR-15a-3p
Species: Homo sapiens
Database: miRTarBase
Content: experimentally tested microRNA to target interactions; genes are those of the organism named

Repressed targets with strong evidence (6):
- BCL2 (BCL2 apoptosis regulator): qRT-PCR, Western blot; PMID 27596960
- BMI1 (BMI1 proto-oncogene, polycomb ring finger): Luciferase reporter assay, Western blot; PMID 27596816
- CDKN1A (cyclin dependent kinase inhibitor 1A): Luciferase reporter assay, Western blotting, qRT-PCR; PMID 31831098
- IRAK2 (interleukin 1 receptor associated kinase 2): Immunofluorescence, Immunohistochemistry (IHC), Luciferase reporter assay, qRT-PCR, Western blotting; PMID 32706167
- MAP3K9 (mitogen-activated protein kinase kinase kinase 9): Luciferase reporter assay, qRT-PCR; PMID 28081468
- TWIST1 (twist family bHLH transcription factor 1): Luciferase reporter assay, qRT-PCR, Western blot (site AUACUGGGAUCAAACUGGCCUG); PMID 28123352

Weak evidence from CLASH, PMID 23622248 (7):
CNOT6 DHX57 LEPROTL1 MT-ND4L RASAL2 RSPO2 TFAM

Weak evidence from HITS-CLIP, PMID 19536157 (1):
- HEBP2 (heme binding protein 2)

Weak evidence from HITS-CLIP, PMID 23313552 (4):
LPP, POLR1E, PTGFRN, USP8

Weak evidence from HITS-CLIP, PMID 23824327 (14):
- CLEC17A (C-type lectin domain containing 17A)
- DSN1 (DSN1 component of MIS12 kinetochore complex)
- HM13 (histocompatibility minor 13)
- IGSF6 (immunoglobulin superfamily member 6)
- NDUFA7 (NADH:ubiquinone oxidoreductase subunit A7)
- PGRMC1 (progesterone receptor membrane component 1)
- RBM3 (RNA binding motif protein 3)
- RNF157 (ring finger protein 157)
- SLC1A2 (solute carrier family 1 member 2)
- SLU7 (spliceosome associated SLU7)
- SPTA1 (spectrin alpha, erythrocytic 1)
- SRRD (SRR1 domain containing)
- TMEM216 (transmembrane protein 216)
- TRIM72 (tripartite motif containing 72)

Weak evidence from PAR-CLIP, PMID 20371350 (8):
- CADM2 (cell adhesion molecule 2)
- HNRNPA0 (heterogeneous nuclear ribonucleoprotein A0)
- LMNB1 (lamin B1)
- RFX1 (regulatory factor X1)
- VAV3 (vav guanine nucleotide exchange factor 3)
- ZBTB18 (zinc finger and BTB domain containing 18)
- ZNF35 (zinc finger protein 35)
- ZSWIM1 (zinc finger SWIM-type containing 1)

Weak evidence from PAR-CLIP, PMID 21572407 (2):
NR6A1 OCLN

Weak evidence from PAR-CLIP, PMID 22012620 (3):
- TNFRSF10D (TNF receptor superfamily member 10d)
- TAF1D (TATA-box binding protein associated factor, RNA polymerase I subunit D)
- TRUB1 (TruB pseudouridine synthase family member 1)

Weak evidence from PAR-CLIP, PMID 22100165 (9):
- CTNNA3 (catenin alpha 3)
- ECHDC3 (enoyl-CoA hydratase domain containing 3)
- ENAM (enamelin)
- EPOP (elongin BC and polycomb repressive complex 2 associated protein)
- KCNH5 (potassium voltage-gated channel subfamily H member 5)
- PLSCR1 (phospholipid scramblase 1)
- TEX261 (testis expressed 261)
- TRAPPC6B (trafficking protein particle complex subunit 6B)
- ZNF514 (zinc finger protein 514)

Weak evidence from PAR-CLIP, PMID 22291592 (9):
- CLCN6 (Cl-/H+ antiporter 6)
- SLC1A5 (solute carrier family 1 member 5)
- UQCR10 (ubiquinol-cytochrome c reductase, complex III subunit X)
- FBXO41 (F-box protein 41)
- SH3BGRL (SH3 domain binding glutamate rich protein like)
- SLC36A1 (solute carrier family 36 member 1)
- PRMT3 (protein arginine methyltransferase 3)
- AGBL3 (AGBL carboxypeptidase 3)
- DPY19L1 (dpy-19 like C-mannosyltransferase 1)

Weak evidence from PAR-CLIP, PMID 23446348 (1):
SNRPB

Weak evidence from PAR-CLIP, PMID 23592263 (5):
- CASP16P (caspase 16, pseudogene)
- HDGF (heparin binding growth factor)
- TMEM64 (transmembrane protein 64)
- TAGLN2 (transgelin 2)
- COASY (Coenzyme A synthase)

Weak evidence from PAR-CLIP, PMID 23708386 (2):
- LONRF3 (LON peptidase N-terminal domain and ring finger 3)
- TRADD (TNFRSF1A associated via death domain)

Weak evidence from PAR-CLIP, PMID 24398324 (2):
RPL37A TMEM94

Weak evidence from PAR-CLIP, PMID 26701625 (6):
FBXW8, BAP1, DDI2, LTBP4, RALY, MAPK8IP3

Weak evidence from PAR-CLIP, PMID 27292025 (2):
TMEM178B, VCAM1
